SynGO synapse annotation of Atp2b2
Organism: Mus musculus
Type: Gene Ontology causal activity model
Rationale: FigS2 shows immunogold localization of PCMA2 in the presynaptic membrane in photoreceptor rod terminals.. Experimental description: Eyes from Mpp4L27/L27 mice and their wild type littermates, as well as from Psd95 mutant mice and their wild type littermates were enucleated. p. 163

Annotated activities:
1. activity of Atp2b2 [electron microscopy, immunodetection assay: PMID 19233278]
   occurs in: presynaptic membrane (part of photoreceptor ribbon synapse) [PMID 19233278]

2. activity of Atp2b2 [electron microscopy, immunodetection assay: PMID 19233278]
   occurs in: presynaptic membrane (part of glutamatergic synapse (part of retina)) [PMID 19233278]

Gene products: Atp2b2